CATSPER2P1 (Homo sapiens): relations recorded in Comparative Toxicogenomics Database

CATSPER2P1 is affected by Arsenic [PMID 32525701]; sodium arsenite [PMID 34032870]; sunitinib [PMID 31533062].